Model for Barrs' involvement in the Toll signaling pathway in shrimp
β-Arrestins Negatively Regulate the Toll Pathway in Shrimp by Preventing Dorsal Translocation and Inhibiting Dorsal Transcriptional Activity. Jie-Jie Sun, et al. J Biol Chem. 2016 Apr 1;291(14):7488-7504. PMC4817179, F9

Model for βarrs' involvement in the Toll signaling pathway in shrimp. In shrimp, the Toll signaling pathway is activated by bacterial challenge. The transcription factor Dorsal is translocated into the nucleus and ERK is phosphorylated. Several effector molecules (ALF-C2, CruI-1, and TNFSF) were then expressed. βarrs interact with Cactus to form the βarr·Cactus·Dorsal complex, which inhibits Cactus phosphorylation and degradation, thereby preventing Dorsal from translocating into nucleus, resulting in inhibition of the activation of the Toll pathway. βarrs also interact with inactive ERK to inhibit its phosphorylation by MEK, and subsequently inhibits Dorsal translocating into nucleus and Ser276 phosphorylation of Dorsal. Finally, the activation of the Toll pathway is limited to prevent an inappropriate inflammatory response.

Possible Homo sapiens genes, matched automatically to the figure's text: TLR4, SMC3, BCL2L11, ANK1, ANKH, RHD, TRIT1, MAP2K7, MAP2K1, MAP2K2, EPHB2, MAPK1, MAPK3
